Glucosinolates
Mus musculus, Comparative Toxicogenomics Database, MeSH D005961

Glucosinolates results in increased expression of protein:
- Gclc, Gsta1, Gsta2, Gsta3, Gstm1, Gstm2 (PMID 15570060)

Glucosinolates results in increased activity of protein:
- Nfe2l2, Nqo1 (PMID 15570060)
